Organism: Pseudomonas putida (strain GB-1)

Member: Phosphate acyltransferase, gene plsX (PputGB1_1488), UniProt B0KF53, EC 2.3.1.274
  a fatty acyl-[ACP] + phosphate = an acyl phosphate + holo-[ACP] [RHEA:42292]
  Location: Cytoplasm
  Function: Catalyzes the reversible formation of acyl-phosphate (acyl-PO(4)) from acyl-[acyl-carrier-protein] (acyl-ACP). This enzyme utilizes acyl-ACP as fatty acyl donor, but not acyl-CoA.
  Evidence for the pathway: by sequence model
Member: Glycerol-3-phosphate acyltransferase, gene plsY (PputGB1_0422), UniProt B0KJ83, EC 2.3.1.275
  an acyl phosphate + sn-glycerol 3-phosphate = a 1-acyl-sn-glycero-3-phosphate + phosphate [RHEA:34075]
  Location: Cell inner membrane; Multi-pass membrane protein
  Evidence for the pathway: by sequence model

Pathway: phospholipid metabolism (lipid metabolism) in Pseudomonas putida (strain GB-1).
